# Uracil phosphoribosyltransferase (FUR1, YHR128W, UniProt P18562); also called UPRTase, UMP pyrophosphorylase

Organism: Saccharomyces cerevisiae S288C
EC: 2.4.2.9
General function: Nucleotide transport and metabolism
Specific function: Catalyzes the conversion of uracil and 5-phospho-alpha- D-ribose 1-diphosphate (PRPP) to UMP and diphosphate

## Pathways
Pyrimidine metabolism (PW002469); Pyrimidine metabolism (ec00240)

## Metabolites
Uridine 5'-monophosphate; Uracil; Pyrophosphate; Phosphoribosyl pyrophosphate

## References
PMID 2189783, PMID 1913872, PMID 7929558, PMID 8091229, PMID 17322287, PMID 12748633, PMID 17287358